Pathway: nitrate reduction (assimilation)
Organism: Escherichia coli (strain UTI89 / UPEC)

Class: Nitrogen metabolism

Member: Cytochrome c-552, gene nrfA (UTI89_C4660), UniProt Q1R3J6, EC 1.7.2.2
  6 Fe(III)-[cytochrome c] + NH4(+) + 2 H2O = 6 Fe(II)-[cytochrome c] + nitrite + 8 H(+) [RHEA:13089]
  Cofactors: Ca(2+), heme c
  Location: Periplasm
  Evidence for the pathway: by sequence model
